Organism: Bacteroides fragilis (strain YCH46)

Sub-pathway: 5-amino-1-(5-phospho-D-ribosyl)imidazole-4-carboxamide from 5-amino-1-(5-phospho-D-ribosyl)imidazole-4-carboxylate
Step 1 of 2: Phosphoribosylaminoimidazole-succinocarboxamide synthase, gene purC (BF0918), UniProt Q64XV7, EC 6.3.2.6
  5-amino-1-(5-phospho-D-ribosyl)imidazole-4-carboxylate + L-aspartate + ATP = (2S)-2-[5-amino-1-(5-phospho-beta-D-ribosyl)imidazole-4-carboxamido]succinate + ADP + phosphate + 2 H(+) [RHEA:22628]
  Evidence for the pathway: by sequence model

Sub-pathway: N(2)-formyl-N(1)-(5-phospho-D-ribosyl)glycinamide from N(1)-(5-phospho-D-ribosyl)glycinamide (formate route)
Step 1 of 1: Formate-dependent phosphoribosylglycinamide formyltransferase, gene purT (BF2170), UniProt Q64UB2, EC 6.3.1.21
  N(1)-(5-phospho-beta-D-ribosyl)glycinamide + formate + ATP => N(2)-formyl-N(1)-(5-phospho-beta-D-ribosyl)glycinamide + ADP + phosphate + H(+) [RHEA:24829]
  Function: Involved in the de novo purine biosynthesis. Catalyzes the transfer of formate to 5-phospho-ribosyl-glycinamide (GAR), producing 5-phospho-ribosyl-N-formylglycinamide (FGAR). Formate is provided by PurU via hydrolysis of 10-formyl-tetrahydrofolate.
  Evidence for the pathway: by sequence model

Pathway: IMP biosynthesis via de novo pathway (purine metabolism) in Bacteroides fragilis (strain YCH46).
